Equation: 4 Fe(II)-[cytochrome c] + O2 + 8 H(+)(in) = 4 Fe(III)-[cytochrome c] + 2 H2O + 4 H(+)(out)
Participants:
- 4 x Fe(II)-[cytochrome c]: GENERIC:10350; reactive part Fe(2+) (CHEBI:29033)
- O2 [dioxygen]: CHEBI:15379; formula O2, charge 0; SMILES O=O
- 8 x H(+) [hydron] (inside): CHEBI:15378; formula H, charge 1; SMILES [H+]
- 4 x Fe(III)-[cytochrome c]: GENERIC:14399; reactive part Fe(3+) (CHEBI:29034)
- 4 x H(+) [hydron] (outside): CHEBI:15378; formula H, charge 1; SMILES [H+]
- 2 x H2O [water]: CHEBI:15377; formula H2O, charge 0; SMILES O
Reaction SMILES (left to right): [Fe+2].[Fe+2].[Fe+2].[Fe+2].O=O.[H+].[H+].[H+].[H+].[H+].[H+].[H+].[H+]>>[Fe+3].[Fe+3].[Fe+3].[Fe+3].[H]O[H].[H]O[H].[H+].[H+].[H+].[H+]
Status: approved, transport across a membrane, chemically balanced.

Enzymes curated in Swiss-Prot (756 proteins, 435 organisms):
- Saccharomyces cerevisiae (strain ATCC 204508 / S288c) (Baker's yeast): COX1 (P00401; physiological direction left-to-right; experimental; PMID:30598554); COX2 (P00410; physiological direction left-to-right; experimental; PMID:30598554); COX3 (P00420; physiological direction left-to-right; experimental; PMID:30598554)
- Acanthamoeba castellanii (Amoeba): COX1/2 (Q37370; physiological direction left-to-right; by similarity); COX3 (Q37374; physiological direction left-to-right; by similarity)
- Acanthosepion pharaonis (Pharaoh cuttlefish) (Sepia pharaonis): COI (Q957T2; physiological direction left-to-right; by similarity)
- Acheta domesticus (House cricket): COII (P29870; physiological direction left-to-right; by similarity)
- Acomys ignitus (Fiery spiny mouse): MT-CO2 (Q38S50; physiological direction left-to-right; by similarity)
- Acomys wilsoni (Wilson's spiny mouse): MT-CO2 (P50672; physiological direction left-to-right; by similarity)
- Adalia bipunctata (Two-spotted ladybird beetle) (Coccinella bipunctata): COII (P29871; physiological direction left-to-right; by similarity)
- Aedes aegypti (Yellowfever mosquito) (Culex aegypti): mt:CoI (B0FWC7; physiological direction left-to-right; by similarity); mt:CoIII (B0FWD1; physiological direction left-to-right; by similarity); COII (P50692; physiological direction left-to-right; by similarity)
- Aegilops columnaris (Goatgrass) (Triticum columnare): COX1 (P68540; physiological direction left-to-right; by similarity); COX3 (Q36952; physiological direction left-to-right; by similarity)
- Aepyceros melampus (Impala): MT-CO3 (O47691; physiological direction left-to-right; by similarity)
- Agrobacterium tumefaciens (strain T37): fixN (P98055)
- Ailuropoda melanoleuca (Giant panda): MT-CO2 (Q2Y0B9; physiological direction left-to-right; by similarity)
- Ailurus fulgens (Himalayan red panda): MT-CO2 (Q3L6W7; physiological direction left-to-right; by similarity)
- Albinaria caerulea (Land snail): COI (P48887; physiological direction left-to-right; by similarity); COII (P48889; physiological direction left-to-right; by similarity); COIII (P48891; physiological direction left-to-right; by similarity)
- Albinaria turrita (Door snail) (Clausilia turrita): COI (Q09333; physiological direction left-to-right; by similarity); COII (Q09334; physiological direction left-to-right; by similarity)
- Alkalihalophilus pseudofirmus (strain ATCC BAA-2126 / JCM 17055 / OF4) (Bacillus pseudofirmus): ctaD (Q04440); ctaC (Q04441); ctaE (Q04442); ctaF (Q04452)
- Alligator mississippiensis (American alligator): MT-CO2 (O47870; physiological direction left-to-right; by similarity)
- Allomyces macrogynus: COX3 (P80439; physiological direction left-to-right; by similarity); COX1 (P80440; physiological direction left-to-right; by similarity)
- Alouatta palliata (Mantled howler monkey): MT-CO2 (P98024; physiological direction left-to-right; by similarity)
- Amia calva (Bowfin): mt-co1 (P29643; physiological direction left-to-right; by similarity); mt-co2 (P29655; physiological direction left-to-right; by similarity)
- Anas platyrhynchos (Mallard) (Anas boschas): MT-CO1 (P50656; physiological direction left-to-right; by similarity); MT-CO3 (P50657; physiological direction left-to-right; by similarity); MT-CO2 (P98019; physiological direction left-to-right; by similarity)
- Anisomys imitator (Uneven-toothed rat): MT-CO2 (Q38S38; physiological direction left-to-right; by similarity)
- Anopheles gambiae (African malaria mosquito): COI (P34838; physiological direction left-to-right; by similarity); COII (P34840; physiological direction left-to-right; by similarity); COIII (P34842; physiological direction left-to-right; by similarity)
- Anopheles quadrimaculatus (Common malaria mosquito): COI (P33504; physiological direction left-to-right; by similarity); COXII (P33505; physiological direction left-to-right; by similarity); COIII (P33508; physiological direction left-to-right; by similarity)
- Antidorcas marsupialis (Springbok): MT-CO3 (O47701; physiological direction left-to-right; by similarity)
- Antilocapra americana (Pronghorn): MT-CO2 (Q37369; physiological direction left-to-right; by similarity)
- Antilope cervicapra (Blackbuck): MT-CO3 (O47702; physiological direction left-to-right; by similarity)
- Aotus nigriceps (Black-headed night monkey): MT-CO2 (Q7IC90; physiological direction left-to-right; by similarity)
- Apis florea (Dwarf honeybee): COII (P50267; physiological direction left-to-right; by similarity)
- Apis koschevnikovi (Koschevnikov's honey bee): COII (P50268; physiological direction left-to-right; by similarity)
- Apis mellifera ligustica (Common honeybee) (Italian honeybee): COI (P20374; physiological direction left-to-right; by similarity); COII (P20375; physiological direction left-to-right; by similarity); COIII (P34843; physiological direction left-to-right; by similarity)
- Apodemus mystacinus (Broad-toothed field mouse): MT-CO2 (Q38S35; physiological direction left-to-right; by similarity)
- Apodemus semotus (Taiwan field mouse) (Formosan wood mouse): MT-CO2 (Q38S29; physiological direction left-to-right; by similarity)
- Apodemus sylvaticus (European woodmouse): MT-CO2 (P50673; physiological direction left-to-right; by similarity)
- Apteryx australis (Southern brown kiwi): MT-CO1 (O03515; physiological direction left-to-right; by similarity); MT-CO2 (O03889; physiological direction left-to-right; by similarity)
- Arabidopsis thaliana (Mouse-ear cress): COX1 (P60620; physiological direction left-to-right; by similarity); COX3 (P92514; physiological direction left-to-right; by similarity); COX2 (P93285; physiological direction left-to-right; by similarity)
- Arbacia lixula (Black urchin) (Echinus lixula): COIII (Q33752; physiological direction left-to-right; by similarity)
- Artemia franciscana (Brine shrimp) (Artemia sanfranciscana): COIII (Q36309; physiological direction left-to-right; by similarity); COI (Q37705; physiological direction left-to-right; by similarity); COII (Q37706; physiological direction left-to-right; by similarity)
- Artemia salina (Brine shrimp): COIII (Q33845; physiological direction left-to-right; by similarity)
- Arvicanthis somalicus (Neumann's grass rat) (Somali grass rat): MT-CO2 (Q38S26; physiological direction left-to-right; by similarity)
- Ascaris suum (Pig roundworm) (Ascaris lumbricoides): COIII (P24879; physiological direction left-to-right; by similarity); COI (P24881; physiological direction left-to-right; by similarity); COII (P24882; physiological direction left-to-right; by similarity)
- Aspergillus nidulans (Emericella nidulans): cox1 (P00402; physiological direction left-to-right; by similarity); cox3 (P00421; physiological direction left-to-right; by similarity); cox2 (P13588; physiological direction left-to-right; by similarity)
- Atelocynus microtis (Short-eared dog) (Dusicyon microtis): MT-CO2 (Q7J6G4; physiological direction left-to-right; by similarity)
- Atractosteus spatula (Alligator gar) (Lepisosteus spatula): mt-co1 (P29644; physiological direction left-to-right; by similarity); mt-co2 (P29656; physiological direction left-to-right; by similarity)
- Azorhizobium caulinodans (strain ATCC 43989 / DSM 5975 / JCM 20966 / LMG 6465 / NBRC 14845 / NCIMB 13405 / ORS 571): fixN (P98056)
- Bacillus sp. (strain PS3): ctaD (P16262); ctaC (Q03438); ctaE (Q03439); caaD (Q03440)
- Bacillus subtilis (strain 168): ctaD (P24010); ctaC (P24011); ctaE (P24012); ctaF (P24013)
- Badhamia polycephala (Many-headed slime mold) (Physarum polycephalum): COX1 (Q07434; physiological direction left-to-right; by similarity)
- Balaenoptera borealis (Sei whale) (Pollack whale): MT-CO2 (Q599A0; physiological direction left-to-right; by similarity); MT-CO1 (Q599A1; physiological direction left-to-right; by similarity)
- Balaenoptera musculus (Blue whale): MT-CO1 (P41293; physiological direction left-to-right; by similarity); MT-CO2 (P41294; physiological direction left-to-right; by similarity); MT-CO3 (P41295; physiological direction left-to-right; by similarity)
- Balaenoptera physalus (Fin whale) (Balaena physalus): MT-CO1 (P24983; physiological direction left-to-right; by similarity); MT-CO2 (P24986; physiological direction left-to-right; by similarity); MT-CO3 (P24989; physiological direction left-to-right; by similarity)
- Batomys granti (Luzon hairy-tailed rat) (Luzon forest rat): MT-CO2 (Q38S23; physiological direction left-to-right; by similarity)
- Berylmys bowersi (Bower's white-toothed rat): MT-CO2 (Q38S20; physiological direction left-to-right; by similarity)
- Beta vulgaris (Sugar beet): COX1 (P24794; physiological direction left-to-right; by similarity); COX2 (P98012; physiological direction left-to-right; by similarity)
- Bison bison (American bison) (Bos bison): MT-CO2 (Q37416; physiological direction left-to-right; by similarity)
- Bison bonasus (European bison): MT-CO2 (P68296; physiological direction left-to-right; by similarity)
- Blattella germanica (German cockroach) (Blatta germanica): COI (Q36724; physiological direction left-to-right; by similarity)
- Bos gaurus (Seladang) (Indian bison): MT-CO2 (P68295; physiological direction left-to-right; by similarity)
- Bos grunniens (Wild yak) (Bos mutus grunniens): MT-CO2 (P68554; physiological direction left-to-right; by similarity); MT-CO3 (Q5Y4Q4; physiological direction left-to-right; by similarity); MT-CO1 (Q5Y4Q8; physiological direction left-to-right; by similarity)
- Bos indicus (Zebu): MT-CO2 (P68553; physiological direction left-to-right; by similarity); MT-CO3 (Q576B8; physiological direction left-to-right; by similarity); MT-CO1 (Q6EMS9; physiological direction left-to-right; by similarity)
- Bos javanicus (Wild banteng): MT-CO2 (P68294; physiological direction left-to-right; by similarity)
- Bos taurus (Bovine): MT-CO1 (P00396; physiological direction left-to-right; by similarity); MT-CO3 (P00415; physiological direction left-to-right; by similarity); MT-CO2 (P68530; physiological direction left-to-right; by similarity)
- Boselaphus tragocamelus (Nilgai): MT-CO2 (Q37419; physiological direction left-to-right; by similarity)
- Brachyteles hypoxanthus (Northern muriqui) (Ateles hypoxanthus): MT-CO2 (Q9GCE7; physiological direction left-to-right; by similarity)
- Bradyrhizobium diazoefficiens (strain JCM 10833 / BCRC 13528 / IAM 13628 / NBRC 14792 / USDA 110): ctaD (P31833); coxN (P98000); coxM (P98053); blr2715 (P98057); fixN (Q03073)
- Branchiostoma floridae (Florida lancelet) (Amphioxus): COII (O47428; physiological direction left-to-right; by similarity); COIII (P69216; physiological direction left-to-right; by similarity)
- Branchiostoma lanceolatum (Common lancelet) (Amphioxus lanceolatum): COII (O79417; physiological direction left-to-right; by similarity); COIII (P69215; physiological direction left-to-right; by similarity)
- Brettanomyces anomalus (Yeast): COX2 (P43369; physiological direction left-to-right; by similarity)
- Brettanomyces bruxellensis (Dekkera bruxellensis): COX2 (P43374; physiological direction left-to-right; by similarity)
- Brettanomyces custersianus (Yeast): COX2 (P43370; physiological direction left-to-right; by similarity)
- Brettanomyces naardenensis (Yeast): COX2 (P43372; physiological direction left-to-right; by similarity)
- Bubalus depressicornis (Lowland anoa) (Anoa depressicornis): MT-CO2 (P50678; physiological direction left-to-right; by similarity)
- Buteo buteo (Eurasian buzzard): MT-CO1 (Q94WR7; physiological direction left-to-right; by similarity)
- Caenorhabditis briggsae: cox-2 (Q8HEC3; physiological direction left-to-right; by similarity)
- Caenorhabditis elegans: ctc-3 (P24891; physiological direction left-to-right; by similarity); ctc-1 (P24893; physiological direction left-to-right; by similarity); ctc-2 (P24894; physiological direction left-to-right; by similarity)
- Caenorhabditis remanei (Caenorhabditis vulgaris): cox-2 (Q8SEM9; physiological direction left-to-right; by similarity)
- Cairina moschata (Muscovy duck): MT-CO2 (P50666; physiological direction left-to-right; by similarity)
- Callimico goeldii (Goeldi's monkey) (Midas goeldii): MT-CO2 (P50661; physiological direction left-to-right; by similarity)
- Candida albicans (strain SC5314 / ATCC MYA-2876) (Yeast): COX1 (P0C8K9; physiological direction left-to-right; by similarity); COX3A (Q9B1P9; physiological direction left-to-right; by similarity); COX2 (Q9B8D8; physiological direction left-to-right; by similarity)
- Candida glabrata (strain ATCC 2001 / BCRC 20586 / JCM 3761 / NBRC 0622 / NRRL Y-65 / CBS 138) (Yeast) (Nakaseomyces glabratus): COX2 (P43373; physiological direction left-to-right; by similarity); COX3 (Q85Q96; physiological direction left-to-right; by similarity); COX1 (Q85QA3; physiological direction left-to-right; by similarity)
- Canis aureus (Golden jackal): MT-CO2 (O47669; physiological direction left-to-right; by similarity)
- Canis latrans (Coyote): MT-CO2 (P67781; physiological direction left-to-right; by similarity)
- Canis lupus (Gray wolf): MT-CO2 (P67782; physiological direction left-to-right; by similarity); MT-CO3 (Q1HK97; physiological direction left-to-right; by similarity); MT-CO1 (Q1HKA1; physiological direction left-to-right; by similarity)
- Canis lupus familiaris (Dog) (Canis familiaris): MT-CO2 (P67780; physiological direction left-to-right; by similarity); MT-CO3 (Q9ZZ61; physiological direction left-to-right; by similarity); MT-CO1 (Q9ZZ64; physiological direction left-to-right; by similarity)
- Canis mesomelas elongae (Eastern African black-backed jackal): MT-CO2 (O47671; physiological direction left-to-right; by similarity)
- Canis simensis (Ethiopian wolf) (Simenia simensis): MT-CO2 (P98031; physiological direction left-to-right; by similarity); MT-CO1 (Q33375; physiological direction left-to-right; by similarity)
- Capra hircus (Goat): MT-CO1 (Q36347; physiological direction left-to-right; by similarity); MT-CO2 (Q37430; physiological direction left-to-right; by similarity)
- Carassius auratus (Goldfish): mt-co1 (O78681; physiological direction left-to-right; by similarity); mt-co2 (O78682; physiological direction left-to-right; by similarity); mt-co3 (Q96133; physiological direction left-to-right; by similarity)
- Carlito syrichta (Philippine tarsier) (Tarsius syrichta): MT-CO2 (P98046; physiological direction left-to-right; by similarity)
- Casuarius bennetti (Dwarf cassowary): MT-CO1 (O03521; physiological direction left-to-right; by similarity); MT-CO2 (O03890; physiological direction left-to-right; by similarity)
- Cavia aperea (Brazilian guinea pig): MT-CO2 (P50683; physiological direction left-to-right; by similarity)
- Cephalopachus bancanus (Western tarsier) (Tarsius bancanus): MT-CO2 (P98043; physiological direction left-to-right; by similarity)
- Cephalophorus natalensis (Natal red duiker) (Cephalophus natalensis): MT-CO3 (O47693; physiological direction left-to-right; by similarity)
- Ceratotherium simum (White rhinoceros) (Square-lipped rhinoceros): MT-CO1 (O03198; physiological direction left-to-right; by similarity); MT-CO3 (O03201; physiological direction left-to-right; by similarity); MT-CO2 (O03851; physiological direction left-to-right; by similarity)
- Cercocebus galeritus (Tana river mangabey): MT-CO2 (P98020; physiological direction left-to-right; by similarity)
- Cerdocyon thous (Crab-eating fox) (Dusicyon thous): MT-CO2 (O47672; physiological direction left-to-right; by similarity)
- Cereibacter sphaeroides (Rhodobacter sphaeroides): ctaD (P33517); ctaC (Q03736)
- Cheirogaleus medius (Fat-tailed dwarf lemur): MT-CO2 (P98027; physiological direction left-to-right; by similarity)
- Chlamydomonas reinhardtii (Chlamydomonas smithii): COX1 (P08681; physiological direction left-to-right; by similarity)
- Chlorocebus aethiops (Green monkey) (Cercopithecus aethiops): MT-CO2 (P26455; physiological direction left-to-right; by similarity)
- Chondrus crispus (Carrageen Irish moss) (Polymorpha crispa): COX1 (P48866; physiological direction left-to-right; by similarity); COX2 (P48869; physiological direction left-to-right; by similarity); COX3 (P48872; physiological direction left-to-right; by similarity)
- Choristoneura fumiferana (Spruce budworm moth) (Archips fumiferana): COI (P50669; physiological direction left-to-right; by similarity); COII (P84288; physiological direction left-to-right; by similarity)
- Choristoneura occidentalis (Western spruce budworm): COI (P67793; physiological direction left-to-right; by similarity); COII (P84289; physiological direction left-to-right; by similarity)
- Choristoneura occidentalis biennis (Two-year-cycle budworm moth) (Choristoneura biennis): COI (P50668; physiological direction left-to-right; by similarity); COII (P98025; physiological direction left-to-right; by similarity)
- Choristoneura pinus (Jack pine budworm) (Archips pinus): COI (P67794; physiological direction left-to-right; by similarity); COII (P84290; physiological direction left-to-right; by similarity)
- Choristoneura rosaceana (Oblique banded leafroller): COI (P50671; physiological direction left-to-right; by similarity); COII (P98030; physiological direction left-to-right; by similarity)
- Chrysocyon brachyurus (Maned wolf): MT-CO2 (O47670; physiological direction left-to-right; by similarity)
- Chrysomela knabi (Leaf beetle): COI (Q9B229; physiological direction left-to-right; by similarity)
- Colobus polykomos (Western black-and-white colobus monkey): MT-CO1 (O99041; physiological direction left-to-right; by similarity)
- Conilurus penicillatus (Brush-tailed rabbit-rat) (Hapalotis hemileucura): MT-CO2 (Q38S17; physiological direction left-to-right; by similarity)
- Corynebacterium diphtheriae (strain ATCC 700971 / NCTC 13129 / Biotype gravis): ctaD (Q6NFM3); ctaC (Q6NG98); ctaF (Q6NG99); ctaE (Q6NGA0)
- Corynebacterium efficiens (strain DSM 44549 / YS-314 / AJ 12310 / JCM 11189 / NBRC 100395): ctaD (Q8FMT1); ctaC (Q8FNQ7); ctaF (Q8FNQ8); ctaE (Q8FNQ9)
- Corynebacterium glutamicum (strain ATCC 13032 / DSM 20300 / JCM 1318 / BCRC 11384 / CCUG 27702 / LMG 3730 / NBRC 12168 / NCIMB 10025 / NRRL B-2784 / 534): ctaD (Q79VD7); ctaC (Q8NNK2); ctaF (Q8NNK3); ctaE (Q9AEL8)
- Coturnix japonica (Japanese quail) (Coturnix coturnix japonica): MT-CO1 (P24984; physiological direction left-to-right; by similarity); MT-CO2 (P50684; physiological direction left-to-right; by similarity); MT-CO3 (Q8SEW8; physiological direction left-to-right; by similarity)
- Cratogeomys bursarius (Plains pocket gopher) (Pappogeomys bursarius): MT-CO2 (P50685; physiological direction left-to-right; by similarity)
- Cratogeomys castanops (Yellow-faced pocket gopher) (Pappogeomys castanops): MT-CO2 (P50662; physiological direction left-to-right; by similarity)
- Cratogeomys fumosus (Smoky pocket gopher) (Pappogeomys fumosus): MT-CO1 (Q6EGJ1; physiological direction left-to-right; by similarity)
- Ctenocephalides felis (Cat flea): COII (P29872; physiological direction left-to-right; by similarity)
- Culex quinquefasciatus (Southern house mosquito) (Culex pungens): COII (P50693; physiological direction left-to-right; by similarity)
- Cuon alpinus (Dhole): MT-CO2 (O47668; physiological direction left-to-right; by similarity)
- Cyanidium caldarium (Red alga): COX1 (P48867; physiological direction left-to-right; by similarity); COX2 (P48870; physiological direction left-to-right; by similarity); COX3 (P48873; physiological direction left-to-right; by similarity)
- Cyprinus carpio (Common carp): mt-co3 (P15952; physiological direction left-to-right; by similarity); mt-co1 (P24985; physiological direction left-to-right; by similarity); mt-co2 (P24987; physiological direction left-to-right; by similarity)
- Dacnomys millardi (Millard's rat) (Large-toothed rat): MT-CO2 (Q38S14; physiological direction left-to-right; by similarity)
- Damaliscus lunatus (Tsessebe) (Topi): MT-CO3 (O47694; physiological direction left-to-right; by similarity)
- Damaliscus pygargus phillipsi (Blesbok) (Damaliscus dorcas phillipsi): MT-CO2 (P50679; physiological direction left-to-right; by similarity)
- Danio rerio (Zebrafish) (Brachydanio rerio): mt-co3 (Q9MIY4; physiological direction left-to-right; by similarity); mt-co2 (Q9MIY7; physiological direction left-to-right; by similarity); mt-co1 (Q9MIY8; physiological direction left-to-right; by similarity)
- Dasypus novemcinctus (Nine-banded armadillo): MT-CO1 (O21327; physiological direction left-to-right; by similarity); MT-CO3 (O21331; physiological direction left-to-right; by similarity); MT-CO2 (P50687; physiological direction left-to-right; by similarity)
- Daubentonia madagascariensis (Aye-aye) (Sciurus madagascariensis): MT-CO2 (P98032; physiological direction left-to-right; by similarity)
- Daucus carota (Wild carrot): COX2 (P27168; physiological direction left-to-right; by similarity)
- Debaryomyces hansenii (strain ATCC 36239 / CBS 767 / BCRC 21394 / JCM 1990 / NBRC 0083 / IGC 2968) (Yeast) (Torulaspora hansenii): COX2 (A9RAG1; physiological direction left-to-right; by similarity); COX3 (A9RAG9; physiological direction left-to-right; by similarity); COX1 (A9RAH5; physiological direction left-to-right; by similarity)
- Desmodillus auricularis (Cape short-eared gerbil): MT-CO2 (Q38S65; physiological direction left-to-right; by similarity)
- Dictyostelium citrinum (Slime mold): cox3 (Q2LCP9; physiological direction left-to-right; by similarity); cox1/2 (Q2LCQ6; physiological direction left-to-right; by similarity)
- Dictyostelium discoideum (Social amoeba): cox1/2 (O21042; physiological direction left-to-right; by similarity); cox3 (O21049; physiological direction left-to-right; by similarity); cxgE (P20609); cxgS (P20610); cxdA (P30815)
- Didelphis virginiana (North American opossum) (Didelphis marsupialis virginiana): MT-CO1 (P41310; physiological direction left-to-right; by similarity); MT-CO2 (P41311; physiological direction left-to-right; by similarity); MT-CO3 (P41312; physiological direction left-to-right; by similarity)
- Doryteuthis pealeii (Longfin inshore squid) (Loligo pealeii): COI (Q8WEW4; physiological direction left-to-right; by similarity)
- Dromaius novaehollandiae (Emu): MT-CO1 (O03524; physiological direction left-to-right; by similarity); MT-CO2 (O03891; physiological direction left-to-right; by similarity)
- Drosophila affinis (Fruit fly): mt:CoII (Q85TA0; physiological direction left-to-right; by similarity)
- Drosophila algonquin (Fruit fly): mt:CoII (P84201; physiological direction left-to-right; by similarity)
- Drosophila ambigua (Fruit fly): mt:CoII (P29856; physiological direction left-to-right; by similarity)
- Drosophila athabasca (Fruit fly): mt:CoII (P84202; physiological direction left-to-right; by similarity)
- Drosophila azteca (Fruit fly): mt:CoII (P84287; physiological direction left-to-right; by similarity)
- Drosophila bifasciata (Fruit fly): mt:CoII (P29859; physiological direction left-to-right; by similarity)
- Drosophila lowei (Fruit fly): mt:CoII (P29860; physiological direction left-to-right; by similarity)
- Drosophila mauritiana (Fruit fly): mt:CoI (Q34345; physiological direction left-to-right; by similarity)
- Drosophila melanogaster (Fruit fly): mt:CoI (P00399; physiological direction left-to-right; by similarity); mt:CoII (P00408; physiological direction left-to-right; by similarity); mt:CoIII (P00417; physiological direction left-to-right; by similarity)
- Drosophila miranda (Fruit fly): mt:CoII (P67797; physiological direction left-to-right; by similarity)
- Drosophila narragansett (Fruit fly): mt:CoII (P67795; physiological direction left-to-right; by similarity)
- Drosophila persimilis (Fruit fly): mt:CoII (P67798; physiological direction left-to-right; by similarity)
- Drosophila pseudoobscura pseudoobscura (Fruit fly): mt:CoII (P67799; physiological direction left-to-right; by similarity)
- Drosophila sechellia (Fruit fly): mt:CoI (Q34391; physiological direction left-to-right; by similarity)
- Drosophila simulans (Fruit fly): mt:CoII (P50253; physiological direction left-to-right; by similarity); mt:CoIII (P50271; physiological direction left-to-right; by similarity); mt:CoI (Q34388; physiological direction left-to-right; by similarity)
- Drosophila subobscura (Fruit fly): mt:CoII (P29865; physiological direction left-to-right; by similarity)
- Drosophila tolteca (Fruit fly): mt:CoII (P67796; physiological direction left-to-right; by similarity)
- Drosophila yakuba (Fruit fly): mt:CoI (P00400; physiological direction left-to-right; by similarity); mt:CoII (P00409; physiological direction left-to-right; by similarity); mt:CoIII (P00418; physiological direction left-to-right; by similarity)
- Dugong dugon (Dugong) (Trichechus dugon): MT-CO3 (Q8W9N0; physiological direction left-to-right; by similarity); MT-CO2 (Q8W9N3; physiological direction left-to-right; by similarity); MT-CO1 (Q8W9N4; physiological direction left-to-right; by similarity)
- Eeniella nana (Yeast) (Brettanomyces nanus): COX2 (P43375; physiological direction left-to-right; by similarity)
- Elephas maximus (Indian elephant): MT-CO3 (Q2I3G8; physiological direction left-to-right; by similarity); MT-CO2 (Q2I3H1; physiological direction left-to-right; by similarity); MT-CO1 (Q2I3H2; physiological direction left-to-right; by similarity)
- Enteroctopus dofleini (North Pacific giant octopus) (Octopus dofleini): COIII (Q35242; physiological direction left-to-right; by similarity)
- Ephedra major (Joint-fir) (Ephedra nebrodensis): COX1 (Q33439; physiological direction left-to-right; by similarity)
- Equus asinus (Donkey) (Equus africanus asinus): MT-CO1 (P92477; physiological direction left-to-right; by similarity); MT-CO2 (P92478; physiological direction left-to-right; by similarity); MT-CO3 (P92481; physiological direction left-to-right; by similarity)
- Equus caballus (Horse): MT-CO1 (P48659; physiological direction left-to-right; by similarity); MT-CO2 (P48660; physiological direction left-to-right; by similarity); MT-CO3 (P48661; physiological direction left-to-right; by similarity)
- Eremothecium gossypii (strain ATCC 10895 / CBS 109.51 / FGSC 9923 / NRRL Y-1056) (Yeast) (Ashbya gossypii): COX1 (P62514; physiological direction left-to-right; by similarity); COX3 (Q75G34; physiological direction left-to-right; by similarity); COX2 (Q7YFV7; physiological direction left-to-right; by similarity)
- Eudorcas rufifrons (Red-fronted gazelle) (Gazella rufifrons): MT-CO3 (O47705; physiological direction left-to-right; by similarity)
- Eudorcas thomsonii (Thomson's gazelle) (Gazella thomsonii): MT-CO3 (O47706; physiological direction left-to-right; by similarity)
- Eulemur macaco (Black lemur) (Petterus macaco): MT-CO2 (P98033; physiological direction left-to-right; by similarity)
- Exeristes roborator (Parasitoid wasp): COII (P29873; physiological direction left-to-right; by similarity)
- Felis catus (Cat) (Felis silvestris catus): MT-CO1 (P48888; physiological direction left-to-right; by similarity); MT-CO2 (P48890; physiological direction left-to-right; by similarity); MT-CO3 (P48892; physiological direction left-to-right; by similarity)
- Formosania lacustris (Oriental stream loach) (Crossostoma lacustre): mt-co1 (P34188; physiological direction left-to-right; by similarity); mt-co2 (P34189; physiological direction left-to-right; by similarity); mt-co3 (P34198; physiological direction left-to-right; by similarity)
- Gadus morhua (Atlantic cod): mt-co3 (P55777; physiological direction left-to-right; by similarity); mt-co1 (Q36775; physiological direction left-to-right; by similarity); mt-co2 (Q37741; physiological direction left-to-right; by similarity)
- Galago senegalensis (Northern lesser bushbaby) (Senegal bushbaby): MT-CO2 (P50688; physiological direction left-to-right; by similarity)
- Galeopterus variegatus (Malayan flying lemur) (Cynocephalus variegatus): MT-CO2 (P50686; physiological direction left-to-right; by similarity)
- Galleria mellonella (Greater wax moth): COII (P29874; physiological direction left-to-right; by similarity)
- Gallus gallus (Chicken): MT-CO1 (P18943; physiological direction left-to-right; by similarity); MT-CO2 (P18944; physiological direction left-to-right; by similarity); MT-CO3 (P18945; physiological direction left-to-right; by similarity)
- Gazella bennettii (Chinkara) (Indian gazelle): MT-CO3 (P68531; physiological direction left-to-right; by similarity)
- Gazella cuvieri (Cuvier's gazelle) (Edmi gazelle): MT-CO3 (O47708; physiological direction left-to-right; by similarity)
- Gazella dorcas (Dorcas gazelle): MT-CO3 (P68299; physiological direction left-to-right; by similarity)
- Gazella gazella (Mountain gazelle) (Antilope gazella): MT-CO3 (P68532; physiological direction left-to-right; by similarity)
- Gazella leptoceros (Sand gazelle): MT-CO3 (O47709; physiological direction left-to-right; by similarity)
- Gazella saudiya (Saudi gazelle): MT-CO3 (O47710; physiological direction left-to-right; by similarity)
- Gazella spekei (Speke's gazelle): MT-CO2 (P50680; physiological direction left-to-right; by similarity); MT-CO3 (P68300; physiological direction left-to-right; by similarity)
- Gazella subgutturosa (Goitred gazelle): MT-CO3 (O48316; physiological direction left-to-right; by similarity)
- Geomys breviceps (Baird's pocket gopher): MT-CO1 (Q6EGH9; physiological direction left-to-right; by similarity)
- Geomys texensis (Llano pocket gopher): MT-CO1 (Q6EGH8; physiological direction left-to-right; by similarity)
- Geophagus steindachneri (Red hump earth eater): mt-co1 (P29645; physiological direction left-to-right; by similarity); mt-co2 (P29657; physiological direction left-to-right; by similarity)
- Georychus capensis (Cape mole rat) (Mus capensis): MT-CO2 (P50689; physiological direction left-to-right; by similarity)
- Gerbilliscus robustus (Fringe-tailed gerbil) (Tatera robusta): MT-CO2 (Q38S56; physiological direction left-to-right; by similarity)
- Gerbillurus vallinus (Brush-tailed hairy-footed gerbil): MT-CO2 (Q37476; physiological direction left-to-right; by similarity)
- Gerbillus gerbillus (Lesser Egyptian gerbil): MT-CO2 (Q38S62; physiological direction left-to-right; by similarity)
- Glycine max (Soybean) (Glycine hispida): COX2 (P05491; physiological direction left-to-right; by similarity); COX1 (P07506; physiological direction left-to-right; by similarity); COX3 (P14853; physiological direction left-to-right; by similarity); COX2 (Q02226; physiological direction left-to-right; by similarity)
- Gomphosus varius (Bird wrasse) (Gomphosus tricolor): mt-co1 (P29646; physiological direction left-to-right; by similarity); mt-co2 (P29658; physiological direction left-to-right; by similarity)
- Gorilla beringei (Eastern gorilla) (Gorilla gorilla beringei): MT-CO2 (Q37472; physiological direction left-to-right; by similarity)
- Gorilla gorilla gorilla (Western lowland gorilla): MT-CO2 (P26456; physiological direction left-to-right; by similarity); MT-CO3 (Q9T9Y6; physiological direction left-to-right; by similarity)
- Halichoerus grypus (Gray seal) (Phoca grypus): MT-CO1 (P38595; physiological direction left-to-right; by similarity); MT-CO2 (P38596; physiological direction left-to-right; by similarity); MT-CO3 (P38597; physiological direction left-to-right; by similarity)
- Halobacterium salinarum (strain ATCC 700922 / JCM 11081 / NRC-1) (Halobacterium halobium): coxA2 (P33518)
- Hapalemur griseus (Gray gentle lemur) (Eastern lesser bamboo lemur): MT-CO2 (P98034; physiological direction left-to-right; by similarity)
- Hapalochlaena maculosa (Southern blue-ringed octopus) (Octopus maculosus): COI (Q9ZZ08; physiological direction left-to-right; by similarity)
- Helianthus annuus (Common sunflower): COX3 (P32808; physiological direction left-to-right; by similarity)
- Heterogeomys cherriei (Cherrie's pocket gopher) (Orthogeomys cherriei): MT-CO1 (Q6EGI5; physiological direction left-to-right; by similarity)
- Heterogeomys hispidus (Hispid pocket gopher) (Orthogeomys hispidus): MT-CO1 (Q6EGI3; physiological direction left-to-right; by similarity)
- Heterogeomys underwoodi (Underwood's pocket gopher) (Orthogeomys underwoodi): MT-CO1 (Q6EGI4; physiological direction left-to-right; by similarity)
- Heterololigo bleekeri (Spear squid) (Loligo bleekeri): COIII (O47475; physiological direction left-to-right; by similarity)
- Hippopotamus amphibius (Hippopotamus): MT-CO3 (Q9ZZY5; physiological direction left-to-right; by similarity); MT-CO2 (Q9ZZY8; physiological direction left-to-right; by similarity); MT-CO1 (Q9ZZY9; physiological direction left-to-right; by similarity)
- Homo sapiens (Human): MT-CO1 (P00395; physiological direction left-to-right; by similarity); MT-CO2 (P00403; physiological direction left-to-right; by similarity); MT-CO3 (P00414; physiological direction left-to-right; by similarity)
- Hybomys univittatus (Peters's striped mouse) (Mus univittatus): MT-CO2 (Q38S11; physiological direction left-to-right; by similarity)
- Hylobates lar (Lar gibbon) (White-handed gibbon): MT-CO1 (Q7GEN7; physiological direction left-to-right; by similarity); MT-CO3 (Q95707; physiological direction left-to-right; by similarity); MT-CO2 (Q96127; physiological direction left-to-right; by similarity)
- Hylomyscus parvus (Little wood mouse): MT-CO2 (Q38S08; physiological direction left-to-right; by similarity)
- Kluyveromyces lactis (strain ATCC 8585 / CBS 2359 / DSM 70799 / NBRC 1267 / NRRL Y-1140 / WM37) (Yeast) (Candida sphaerica): COX1 (P20386; physiological direction left-to-right; by similarity); COX2 (P20387; physiological direction left-to-right; by similarity); COX3 (Q9XLW9; physiological direction left-to-right; by similarity)
- Lachancea kluyveri (strain ATCC 58438 / CBS 3082 / BCRC 21498 / NBRC 1685 / JCM 7257 / NCYC 543 / NRRL Y-12651) (Yeast) (Saccharomyces kluyveri): COX2 (Q9XLW8; physiological direction left-to-right; by similarity); COX3 (Q9XLX0; physiological direction left-to-right; by similarity)
- Lachancea thermotolerans (strain ATCC 56472 / CBS 6340 / NRRL Y-8284) (Yeast) (Kluyveromyces thermotolerans): COX2 (P43376; physiological direction left-to-right; by similarity)
- Lagothrix lagotricha (Brown woolly monkey) (Humboldt's woolly monkey): MT-CO2 (P98036; physiological direction left-to-right; by similarity)
- Lasius sp: COII (P29875; physiological direction left-to-right; by similarity)
- Latimeria chalumnae (Coelacanth): MT-CO1 (O03167; physiological direction left-to-right; by similarity); MT-CO3 (O03170; physiological direction left-to-right; by similarity); MT-CO2 (O03848; physiological direction left-to-right; by similarity)

Enzyme classification: EC 7.1.1.9, cytochrome-c oxidase
Gene Ontology function: GO:0004129 cytochrome-c oxidase activity
Cross-references: MetaCyc CYTOCHROME-C-OXIDASE-RXN; KEGG R00081
Rhea entry RHEA:11436. (part 1 of 2)
